MYLIP (myosin regulatory light chain interacting protein)
Signalling relations curated in SPIKE. Organism: Homo sapiens.

- Upstream: mir-19 inhibits (-) MYLIP [Landais 2007, PMID 17575136]
- Upstream: mir-17 inhibits (-) MYLIP [Landais 2007, PMID 17575136]
- Upstream: mir-92 inhibits (-) MYLIP [Landais 2007, PMID 17575136]
- Interacts with: MTAP (IP) [PMID 12826659, 16189514]